L-valine degradation III (oxidative Stickland reaction) (MetaCyc pathway; reactions matched in BKMS-react)

- 3-methyl-2-oxobutanoate dehydrogenase (ferredoxin) (EC 1.2.7.7): 3-methyl-2-oxobutanoate + CoA + 2 oxidized ferredoxin = S-(2-methylpropanoyl)-CoA + CO2 + 2 reduced ferredoxin + 2 H+
   note: natural substrates, generic, protein
   ids: KEGG R07160; MetaCyc 1.2.7.7-RXN; BRENDA BR48034
- 2-aminoadipate transaminase (EC 2.6.1.39) [Homo sapiens AADAT; Mus musculus Aadat; Saccharomyces cerevisiae S288C ARO8]; branched-chain-amino-acid transaminase (EC 2.6.1.42) [Homo sapiens BCAT1, BCAT2; Mus musculus Bcat1, Bcat2; Saccharomyces cerevisiae S288C BAT1, BAT2; Escherichia coli K-12 ilvE; Arabidopsis thaliana BCAT1, BCAT2, BCAT3, BCAT5, BCAT6; Bacillus subtilis subsp. subtilis str. 168 ilvE, ilvK]; leucine transaminase (EC 2.6.1.6); valine-pyruvate transaminase (EC 2.6.1.66) [Escherichia coli K-12 avtA]; (R)-amine:2-oxo acid transaminase (EC 2.6.1.B21): L-valine + 2-oxoglutarate = 3-methyl-2-oxobutanoate + L-glutamate
   note: Also acts on L-isoleucine and L-leucine.; natural substrates
   ids: KEGG R01214; MetaCyc BRANCHED-CHAINAMINOTRANSFERVAL-RXN; SABIO-RK 1446; BRENDA BS356553
- palmitoyl-CoA hydrolase (EC 3.1.2.2) [Homo sapiens ACOT11, ACOT13, ACOT1, ACOT2, ACOT4, ACOT8, ACOT9, BAAT, ACOT7, MBLAC2, PLA2G6, PPT1; Mus musculus Acot11, Acot13, Acot1, Acot2, Acot3, Acot5, Acot8, Acot9, Baat, Acot7, Mblac2, Pla2g6; Saccharomyces cerevisiae S288C TES1; Escherichia coli K-12 tesA; Arabidopsis thaliana ACH2]; acyl-CoA hydrolase (EC 3.1.2.20) [Saccharomyces cerevisiae S288C ATF1; Escherichia coli K-12 tesB, yigI; Arabidopsis thaliana CNTE1, ACH2]; no enzyme assigned: isobutyryl-CoA + H2O = CoA + isobutyrate
   note: natural substrates
   ids: MetaCyc RXN-21793; SABIO-RK 15949; BRENDA BS401183
Gene names in square brackets are Swiss-Prot proteins with that EC number.